MNXR153964: 3 methylbutanoic acid transport H symport

Reaction: PMF (MNXM01) [side 1] + 3 methylbutanoic acid (MNXM1091853) [side 1] = PMF (MNXM01) [side 2] + 3 methylbutanoic acid (MNXM1091853) [side 2]
Mass and charge balanced. Transport between compartments.
Compounds:
- PMF (MNXM01; mnx:PMF), H, charge 1, SMILES [H+]
- 3 methylbutanoic acid (MNXM1091853; biggM:3mba)

The same reaction in each source database:
- BiGG 3MBAt6 (3 methylbutanoic acid transport H symport): H+ [extracellular] + 3 methylbutanoic acid [extracellular] = H+ [cytosol] + 3 methylbutanoic acid [cytosol]
